Ranitidine Action Pathway
Source: PathBank, through Pathway Commons. Organism: Homo sapiens.
Pathway Commons derived these pairs by rule from the database's reactions. Any PMIDs belong to those reactions, and may not test the pair.

Binary relations derived from the pathway's reactions:
- Each of water, carbon dioxide is consumed under control of CA1 [PMID 7574487, 11101628, 11172051, 11676494, 14600151].
- water is used to produce hydron; hydrogencarbonate [PMID 7011879, 7574487, 7672338, 10677517, 10938543, 11101628 and 10 more].
- carbon dioxide is used to produce hydron; hydrogencarbonate [PMID 120192, 234739, 1311094, 1554744, 2111324, 2169869 and 48 more].
- CA1 controls production of hydron; hydrogencarbonate [PMID 7574487, 11101628, 11172051, 11676494, 14600151].
- water reacts with carbon dioxide [PMID 7011879, 7574487, 7672338, 10677517, 10938543, 11101628 and 10 more].
- CLCNKA controls transport of the chemical chloride [PMID 1315307, 1321750, 1379744, 1664410, 1849271, 2155780 and 47 more].
- CLIC2 controls transport of the chemical chloride.
- Found in complexes with one another: ATP4A, ATP4B [PMID 14681455, 17255364, 19064992].

Genes (5): ATP4A, ATP4B, CA1, CLCNKA, CLIC2
Small molecules (5): carbon dioxide; chloride; hydrogencarbonate; hydron; water